Pathway figure: Actin cytoskeletal rearrangement and dysfunction due to activation of the receptor for advanced glycation end products is inhibited by thymosin beta 4
Paper: Actin cytoskeletal rearrangement and dysfunction due to activation of the receptor for advanced glycation end products is inhibited by thymosin beta 4. Sokho Kim, et al. J Physiol. 2015 Apr 15;593(Pt 8):1873-1886. PMC4405748, F7
Text mining of the figure suggests these Homo sapiens genes: ACTG2, ACTA2, ACTG1, AGER, ACTA1, ACTB, ACTC1

Caption: Intrinsic Tβ4 maintains the homeostasis of the actin cytoskeleton. Tβ4 inhibits RAGE via this actin cytoskeleton remodelling, and then affects the downstream RAGE signalling pathway. The present results indicate that Tβ4 protects vascular cells against AGEs-induced RAGE.
